Pathway figure: Proposed biosynthetic pathway for alliin in garlic (shown with a red arrow), and the pathway for isoalliin in A
Paper: Identification of S-1-propenyl-L-cysteine as the catalytic product of AfGGT1 and a key intermediate in isoalliin biosynthesis in Allium fistulosum. L. Mingzhao Zhu, et al. Food Chem (Oxf). 2025 Jun;10(NA). PMC11986493, F8

Caption: The proposed biosynthetic pathway for alliin in garlic (shown with a red arrow), and the pathway for isoalliin in A. fistulosum and A. cepa (shown with a blue arrow). Dashed arrows represent the metabolic pathways that have been excluded from the figure for clarity. (For interpretation of the references to colour in this figure legend, the reader is referred to the web version of this article.)
